# linoleate 9S-lipoxygenase
KEGG ortholog K15718
Symbol: LOX1_5
EC: 1.13.11.58

[Reactions catalysed]
Linoleate + Oxygen <=> 9(S)-HPODE (R07057)

[Pathways]
Linoleic acid metabolism (map00591)

[Functional classification]
Enzymes > 1. Oxidoreductases > 1.13  Acting on single donors with incorporation of molecular oxygen (oxygenases) > 1.13.11  With incorporation of two atoms of oxygen > 1.13.11.58  linoleate 9S-lipoxygenase

[Genes in model organisms]
Arabidopsis thaliana (thale cress): LOX1, LOX5
Oryza sativa japonica (Japanese rice): LOX3, LOX4, LOX5, LOX1.1, 4350766

[References]
Bannenberg G et al. Diversity of the enzymatic activity in the lipoxygenase gene family of Arabidopsis thaliana. Lipids 44:85-95 (2009) doi:10.1007/s11745-008-3245-7
